2,2',4,6,6'-pentachlorobiphenyl
Homo sapiens, Comparative Toxicogenomics Database, MeSH C417207

2,2',4,6,6'-pentachlorobiphenyl results in increased phosphorylation of protein:
- EGFR, JAK3, MAPK1, MAPK3, MAPK8 (PMID 16778083)
- NCF1 (PMID 20299304)
- SRC (PMID 16611624)

2,2',4,6,6'-pentachlorobiphenyl results in increased activity of protein:
- FOS, JUN, NFKB1, REL (PMID 16611624)

2,2',4,6,6'-pentachlorobiphenyl results in increased expression of mRNA:
- CXCL8 (PMID 16611624)
- MMP10 (PMID 29535049)
- MMP3 (PMID 16778083)

2,2',4,6,6'-pentachlorobiphenyl results in increased expression of protein:
- MMP10, MMP3 (PMID 29535049)
- CXCL8 (PMID 16611624)

2,2',4,6,6'-pentachlorobiphenyl results in decreased expression of protein:
- OCLN, TJP1 (PMID 20299304)

2,2',4,6,6'-pentachlorobiphenyl results in increased cleavage of protein:
- CASP3 (PMID 11076690)

2,2',4,6,6'-pentachlorobiphenyl results in increased localization of protein:
- NCF1 (PMID 20299304)

2,2',4,6,6'-pentachlorobiphenyl results in decreased activity of protein:
- SULT1E1 (PMID 21357386)

Interactions in context:
- SRC protein promotes the reaction [2,2',4,6,6'-pentachlorobiphenyl results in increased phosphorylation of AKT1 protein] (PMID 16611624)
- 2,2',4,6,6'-pentachlorobiphenyl inhibits the reaction [Dihydrotestosterone results in increased activity of AR protein] (PMID 21357386)
- 2-(2-amino-3-methoxyphenyl)-4H-1-benzopyran-4-one inhibits the reaction [2,2',4,6,6'-pentachlorobiphenyl results in increased expression of CXCL8 mRNA] (PMID 16611624)
- 2-(4-morpholinyl)-8-phenyl-4H-1-benzopyran-4-one inhibits the reaction [2,2',4,6,6'-pentachlorobiphenyl results in increased expression of CXCL8 mRNA] (PMID 16611624)
- SRC protein promotes the reaction [2,2',4,6,6'-pentachlorobiphenyl results in increased expression of CXCL8 mRNA] (PMID 16611624)
- 2,2',4,6,6'-pentachlorobiphenyl promotes the reaction [NCF1 protein binds to CYBB protein] (PMID 20299304)
- 2,2',4,6,6'-pentachlorobiphenyl promotes the reaction [NCF1 protein modified form binds to CYBB protein] (PMID 20299304)
- WHI P154 inhibits the reaction [2,2',4,6,6'-pentachlorobiphenyl results in increased phosphorylation of EGFR protein] (PMID 16778083)
- PD168393 inhibits the reaction [2,2',4,6,6'-pentachlorobiphenyl results in increased phosphorylation of JAK3 protein] (PMID 16778083)
- PD168393 inhibits the reaction [2,2',4,6,6'-pentachlorobiphenyl results in increased phosphorylation of MAPK1 protein] (PMID 16778083)
- SRC protein promotes the reaction [2,2',4,6,6'-pentachlorobiphenyl results in increased phosphorylation of MAPK1 protein] (PMID 16611624)
- WHI P154 inhibits the reaction [2,2',4,6,6'-pentachlorobiphenyl results in increased phosphorylation of MAPK1 protein] (PMID 16778083)
- PD168393 inhibits the reaction [2,2',4,6,6'-pentachlorobiphenyl results in increased phosphorylation of MAPK3 protein] (PMID 16778083)
- SRC protein promotes the reaction [2,2',4,6,6'-pentachlorobiphenyl results in increased phosphorylation of MAPK3 protein] (PMID 16611624)
- WHI P154 inhibits the reaction [2,2',4,6,6'-pentachlorobiphenyl results in increased phosphorylation of MAPK3 protein] (PMID 16778083)
- PD168393 inhibits the reaction [2,2',4,6,6'-pentachlorobiphenyl results in increased phosphorylation of MAPK8 protein] (PMID 16778083)
- WHI P154 inhibits the reaction [2,2',4,6,6'-pentachlorobiphenyl results in increased phosphorylation of MAPK8 protein] (PMID 16778083)
- 2-(2-amino-3-methoxyphenyl)-4H-1-benzopyran-4-one inhibits the reaction [2,2',4,6,6'-pentachlorobiphenyl results in increased expression of MMP3 mRNA] (PMID 16778083)
- PD168393 inhibits the reaction [2,2',4,6,6'-pentachlorobiphenyl results in increased expression of MMP3 mRNA] (PMID 29535049)
- pyrazolanthrone inhibits the reaction [2,2',4,6,6'-pentachlorobiphenyl results in increased expression of MMP3 mRNA] (PMID 16778083)
- acetovanillone inhibits the reaction [2,2',4,6,6'-pentachlorobiphenyl results in increased phosphorylation of NCF1 protein] (PMID 20299304)
- acetovanillone inhibits the reaction [2,2',4,6,6'-pentachlorobiphenyl results in decreased expression of TJP1 protein] (PMID 20299304)

Effects on cell and tissue processes:
- 2,2',4,6,6'-pentachlorobiphenyl affects actin cytoskeleton organization, in Endometrium, Stromal Cells, Cells, Cultured (PMID 29535049)
- 2,2',4,6,6'-pentachlorobiphenyl results in increased apoptotic DNA fragmentation, in U937 Cells (PMID 11076690)
- 2,2',4,6,6'-pentachlorobiphenyl results in increased apoptotic process, in U937 Cells (PMID 11076690)
- 2,2',4,6,6'-pentachlorobiphenyl results in increased positive regulation of cell migration, in Endometrium, Stromal Cells, Cells, Cultured (PMID 29535049)
- NNGH compound inhibits the reaction [2,2',4,6,6'-pentachlorobiphenyl results in increased positive regulation of cell migration], in Endometrium, Stromal Cells, Cells, Cultured (PMID 29535049)
